# ZNF23
Organism: Homo sapiens
Identifier: P17027
Protein name: Zinc finger protein 23

Regulation collected from pathway and interaction resources:
- Transcription factors without a cited paper, each regulates transcription of ZNF23: STAT1 [HOCOMOCO, KEGG, PAZAR, DoRothEA confidence A]
- Binding partners, no direction known: SPRY1 [HuRI, IntAct; PMID 32296183]

Intercellular roles and location: intracellular